Organism: Homo sapiens
Source: HTRIdb
Content: experimentally verified transcription factor binding to human genes, grouped by technique and paper

Chromatin Immunoprecipitation, PMID 19340300 (1):
CDKN2A

Chromatin Immunoprecipitation, PMID 19429913 (1):
COL1A1

Transcription factor: ZNF384 (zinc finger protein 384)
